Organism: Homo sapiens
Source: CORUM
Cell line: Ehrlich ascetics tumor cells
Purification: anti tag coimmunoprecipitation
Reference: PMID 10037787

Subunits (3):
- KPNB1 (karyopherin subunit beta 1): Importin subunit beta-1
- RAN (RAN, member RAS oncogene family): GTP-binding nuclear protein Ran
- RANBP1 (RAN binding protein 1): Ran-specific GTPase-activating protein

Complex: KPNB1-RAN-RANBP1complex
This complex is exported as a complex from the nucleus to the cytoplasm in living cells.The binding of RanBP1 to the Ran-importin beta complex is required for the dissociation of the complex in the cytoplasm and that the released Ran is recycled to the nucleus, which is essential for the nuclear protein transport (PMID:10037787).
Functions: cytoplasm; protein transport; nuclear transport; protein transporter activity
